Molecular mechanism of disc cell senescence
Disc cell senescence in intervertebral disc degeneration: Causes and molecular pathways. Chencheng Feng, et al. Cell Cycle. 2016;15(13):1674-1684. PMC4957599, F2

The molecular mechanism of disc cell senescence. The molecular mechanism underlying disc cell senescence includes 2 aspects, the arrest of cell cycle and the development of the senescent phenotype of disc cells. The p53-p21-Rb pathway and the p16-Rb pathway play major roles in the cell cycle arrest. Both pathways are activated by telomere shortening, DNA damage response or various stressful stimuli in the microenvironment of degenerative discs respectively. SIRT1 plays a protective role in disc cell senescence by suppressing p53 and p16. Caveoline-1 synergizes with p53 and p16 to accelerate disc cell senescence. The p38-MAPK pathway responds to various stimuli to activate the p53-p21-Rb and p16-Rb pathways. WNT-β-catenin pathway induces disc cell senescence. A positive-feedback loop of WNT signaling and cytokines enhances the pro-senescence effects of WNT-β-catenin pathway. Moreover, the mTOR pathway is required for cells to acquire the senescent phenotype.

Automatic matches of the figure's words to Homo sapiens gene names (unchecked): ATR, ATM, CDK6, CDK4, CDK2, MTOR
Automatic matches of the figure's words to Mus musculus gene names (unchecked): Atr, Atm, Cdk6, Cdk4, Cdk2, Mtor
